Pathway figure: Antidepressant-like effects and mechanisms of GXDSF via mediation of the CaMKII-CREB-BDNF signalling pathway in chronic unpredictable mild stress (CUMS)-induced depressive rats
Paper: Antidepressant-like effects of the Guanxin Danshen formula via mediation of the CaMK II-CREB-BDNF signalling pathway in chronic unpredictable mild stress-induced depressive rats. Weijie Xie, et al. Ann Transl Med. 2019 Oct;7(20):564. PMC6861747, F17
Candidate Homo sapiens genes, from OCR of the figure and alias matching: BDNF, TST, FST, NGF

Caption: Antidepressant-like effects and mechanisms of GXDSF via mediation of the CaMKII-CREB-BDNF signalling pathway in chronic unpredictable mild stress (CUMS)-induced depressive rats. GXDSF, Guanxin Danshen formula.
